2-(4,5-dihydro-1,3-thiazol-2-ylthio)-1-(3,4-dihydroxyphenyl)ethanone
Homo sapiens, Comparative Toxicogenomics Database, MeSH C529061

Interactions in context:
- TP53 protein mutant form affects the reaction [2-(4,5-dihydro-1,3-thiazol-2-ylthio)-1-(3,4-dihydroxyphenyl)ethanone results in increased expression of BBC3 mRNA] (PMID 18424558)
- TP53 protein mutant form affects the reaction [2-(4,5-dihydro-1,3-thiazol-2-ylthio)-1-(3,4-dihydroxyphenyl)ethanone results in increased expression of CDKN1A mRNA] (PMID 18424558)
- 2-(4,5-dihydro-1,3-thiazol-2-ylthio)-1-(3,4-dihydroxyphenyl)ethanone inhibits the reaction [TP53 protein mutant form binds to TP73 protein] (PMID 18424558)
- TP53 protein mutant form affects the reaction [2-(4,5-dihydro-1,3-thiazol-2-ylthio)-1-(3,4-dihydroxyphenyl)ethanone results in increased expression of TP73 mRNA] (PMID 18424558)
